TPM2
Type: protein
Organism: Homo sapiens
Identifier: P07951
Protein name: Tropomyosin beta chain

Curated causal relations that act on it:
1. PIK3CG (Phosphatidylinositol 4,5-bisphosphate 3-kinase catalytic subunit gamma isoform) up-regulates the activity of TPM2 by phosphorylation at Ser61 (EDEVEKYsESVKEAQ).
  Evidence (PMID 16094730; in vitro): Here, we demonstrate a requirement for the protein kinase activity of PI(3)K in agonist-dependent beta-adrenergic receptor (betaAR) internalization. Using PI(3)K mutants with either protein or lipid phosphorylation activity, we identify the cytoskeletal protein non-muscle tropomyosin as a substrate of PI(3)K, which is phosphorylated in a wortmannin-sensitive manner on residue Ser 61. A constitutively dephosphorylated (S61A) tropomyosin mutant blocks agonist-dependent betaAR internalization, whereas a tropomyosin mutant that mimics constitutive phosphorylation (S61D) complements the PI(3)K mutant, with only lipid phosphorylation activity reversing the defective betaAR internalization.